EC 1.2.1.91: 3-oxo-5,6-dehydrosuberyl-CoA semialdehyde dehydrogenase (BRENDA)
Reaction: 3-oxo-5,6-dehydrosuberyl-CoA semialdehyde + NADP+ + H2O = 3-oxo-5,6-dehydrosuberyl-CoA + NADPH + H+
Class: Oxidoreductases > Acting on the aldehyde or oxo group of donors > With NAD+ or NADP+ as acceptor
Synonyms: EC 1.17.1.7, oxepin-CoA hydrolase/3-oxo-5,6-dehydrosuberyl-CoA semialdehyde dehydrogenase (NADP+), paaZ, PaaZ-ALDH, PacL
BRENDA pathways: phenylacetate degradation (aerobic)
MetaCyc pathways: phenylacetate degradation I (aerobic)

Ismail, W.; El-Said Mohamed, M.; Wanner, B.; Datsenko, K.; Eisenreich, W.; Rohdich, F.; Bacher, A.; Fuchs, G. Functional genomics by NMR spectroscopy: Phenylacetate catabolism in Escherichia coli (2003), Eur. J. Biochem., 270, 3047-3054.
Organisms: Escherichia coli
Function: malfunction (Eschericha coli K12 mutants with a deletion of the paaZ gene are unable to grow with phenylacetate as carbon source. The paaZ mutant converts phenylacetate into ortho-hydroxyphenylacetate)
Names used: paaZ

Ferrandez, A.; Minambres, B.; Garcia, B.; Olivera, E.; Luengo, J.; Garcia, J.; Diaz, E. Catabolism of phenylacetic acid in Escherichia coli: Characterization of a new aerobic hybrid pathway (1998), J. Biol. Chem., 273, 25974-25986.
Organisms: Escherichia coli, Escherichia coli W14
Function: malfunction (disruption of the paaZ gene causes a blockade of the phenylacetate catabolic pathway) [Escherichia coli]; metabolism (the paaZ gene product is responsible of the third enzymatic step in the aerobic catabolism of phenylacetate in Escherichia coli) [Escherichia coli]
Subunits: x * 73045, calculated from amino acid sequence [Escherichia coli]
Molecular weight: 73045 Da (x * 73045, calculated from amino acid sequence) [Escherichia coli]
Names used: paaZ [Escherichia coli]

Ferrandez, A.; Garcia, J.; Diaz, E. Transcriptional regulation of the divergent paa catabolic operons for phenylacetic acid degradation in Escherichia coli (2000), J. Biol. Chem., 275, 12214-12222.
Organisms: Escherichia coli
Function: metabolism (the paaZ catabolic operon is responsible for phenylacetate catabolism in Escherichia coli)
Names used: paaZ

Teufel, R.; Gantert, C.; Voss, M.; Eisenreich, W.; Haehnel, W.; Fuchs, G. Studies on the mechanism of ring hydrolysis in phenylacetate degradation: A metabolic branching point (2011), J. Biol. Chem., 286, 11021-11034.
Organisms: Escherichia coli
Substrates and products: 3-oxo-5,6-dehydrosuberyl-CoA semialdehyde + NADP+ + H2O -> 3-oxo-5,6-dehydrosuberyl-CoA + NADPH + H+; the bifunctional protein also use oxepin-CoA as substrate yielding 3-oxo-5,6-dehydrosuberyl-CoA semialdehyde as main product and shows 1% activity with crotonyl-CoA compared to oxepin-CoA
Cofactors: NADP+
KM: 0.056 mM for NADP+ (pH and temperature not specified in the publication)
Variants: E256Q (inactive)
pH optimum: 8
Cloning: expressed in Escherichia coli DH5alpha cells
Purification: amylose resin column chromatography, gel filtration
Names used: oxepin-CoA hydrolase/3-oxo-5,6-dehydrosuberyl-CoA semialdehyde dehydrogenase (NADP+) (bifunctional fusion proteom); paaZ; PaaZ-ALDH (domain showing 3-oxo-5,6-dehydrosuberyl-CoA semialdehyde dehydrogenase activity); PacL

Teufel, R.; Mascaraque, V.; Ismail, W.; Voss, M.; Perera, J.; Eisenreich, W.; Haehnel, W.; Fuchs, G. Bacterial phenylalanine and phenylacetate catabolic pathway revealed (2010), Proc. Natl. Acad. Sci. USA, 107, 14390-14395.
Organisms: Escherichia coli
Substrates and products: 3-oxo-5,6-dehydrosuberyl-CoA semialdehyde + NADP+ + H2O -> 3-oxo-5,6-dehydrosuberyl-CoA + NADPH + H+; the bifunctional enzyme also performs conversion of oxepin-CoA into 3-oxo-5,6-dehydrosuberyl-CoA
Purification: Ni2+-affinity column chromatography or amylose resin column chromatography
Names used: oxepin-CoA hydrolase/3-oxo-5,6-dehydrosuberyl-CoA semialdehyde dehydrogenase (NADP+) (bifunctional protein); paaZ

Law, R.J.; Hamlin, J.N.; Sivro, A.; McCorrister, S.J.; Cardama, G.A.; Cardona, S.T. A functional phenylacetic acid catabolic pathway is required for full pathogenicity of Burkholderia cenocepacia in the Caenorhabditis elegans host model (2008), J. Bacteriol., 190, 7209-7218.
Organisms: Burkholderia cenocepacia, Burkholderia cenocepacia K-56-2
Function: malfunction (interruption of paaZ slightly increases virulence) [Burkholderia cenocepacia]; metabolism (the enzyme is part of the phenylacetic acid catabolic pathway) [Burkholderia cenocepacia]
Variants: mutant strains, which have an insertion in paaZ show slightly increases virulence [Burkholderia cenocepacia]
Names used: paaZ [Burkholderia cenocepacia]

Chen, X.; Xu, M.; Lü, J.; Xu, J.; Wang, Y.; Lin, S.; Deng, Z.; Tao, M. Biosynthesis of tropolones in Streptomyces spp. Interweaving biosynthesis and degradation of phenylacetic acid and hydroxylations on the tropone ring (2018), Appl. Environ. Microbiol., 84, e00349-18 .
Organisms: no activity in Streptomyces sp.

BRENDA reference 763496
Organisms: Escherichia coli
Natural substrates and products: 3-oxo-5,6-dehydrosuberyl-CoA semialdehyde + NADP+ + H2O -> 3-oxo-5,6-dehydrosuberyl-CoA + NADPH + H+
Cofactors: NADP+
Cloning: expressed in Escherichia coli BL21(DE3) cells
Purification: Ni-NTA bead chromatography and Superdex 200 gel filtration
Names used: PaaZ-ALDH